# menin(Upregulation);Dnmt1(Downregulation)
Organism: Homo sapiens
Source: CPAD, effect on pathway

Members (2):
1. DNMT1, MEN1